Organisms with evidence: Arabidopsis thaliana, Hordeum vulgare, Nicotiana tabacum, Oryza
Source: PlantCyc 17.0

Steps:
1. S-adenosyl-L-methionine => 3 H+ + L-nicotianamine + 3 S-methyl-5'-thioadenosine (EC 2.5.1.43)
   enzyme: nicotianamine synthase [Solanum lycopersicum], encoded by chln; evidence: PMID 10359845. Note: A cDNA clone was isolated from YAC and complementing cosmids, identified by transformation. The cDNA encodes the enzyme nicotianamine synthase. The tomato mutant chloronerva is an auxotroph for Solanum lycopersicum which is corrected when grafted to a wild type plant or when external nicotianamine is added.
   enzyme: nicotianamine synthase [Oryza], encoded by OsNAS1; evidence: PMID 11169192. Note: A cDNA clone was isolated from rice plants. The cDNA was recombinantly expressed in transgenic rice plants and shown to be nicotianamine synthase. This enzyme catalyzes the trimerization of S-adenosyl-L-methionine into nicotamine.
   enzyme: nicotianamine synthase [Arabidopsis thaliana], encoded by AT1G09240, AT5G56080, AT5G04950
   enzyme: nicotianamine synthase [Oryza], encoded by OsNAS2; evidence: PMID 11169192. Note: A cDNA clone was isolated from rice seedling. The cDNA was recombinantly expressed in transgenic rice plants and shown to be nicotianamine synthase. This enzyme catalyzes the trimerization of SAM into nicotamine.
   enzyme: nicotianamine synthase [Oryza], encoded by OsNAS3; evidence: PMID 11169192. Note: A cDNA clone was isolated from rice seedling. The cDNA was recombinantly expressed in transgenic rice plants. The protein was shown to be a nicotianamine synthase and catalyzes the trimerization of SAM into nicotamine.
   enzyme: nicotianamine synthase [Hordeum vulgare], encoded by hvnas1; evidence: PMID 9952442, 11169192. Note: A cDNA clone was isolated from Fe deficient cultured Hordeum vulgare roots. The cDNA was recombinantly expressed in E.coli and the protein was shown by northern and southern blot to be nicotianamine synthase. NAS catalyzes the polymerization of 3 S-adenosyl-L-methionine molecules with the release of adenine and the azetidine ring formation. Fe deficiency induces the expression of NAS genes only in roots of Hordeum vulgare and in transgenic Oryza, expression is induced in both chlorotic leaves and roots.
   enzyme: nicotianamine synthase [Nicotiana tabacum], encoded by NtNAS1; evidence: PMID 12782722. Note: The Hordeum vulgare nicotianamine synthase (HvNAS1) gene was transfered to transgenic Nicotiana tabacum (nas tobacco) The metal concentrations after grafting of NAAT tobacco onto nas tobacco showed that Fe, Cu and Zn increased in the flowers.
   enzyme: nicotianamine synthase [Arabidopsis thaliana], encoded by AT1G56430; evidence: PMID 19304929. Note: The NAS4 enzyme has sequence similarity to three other nicotianamine synthases found in Arabidopsis. Though its enzyme activity has not yet been characterized in vivo, a quadruple mutant analysis indicates that this enzyme does participate in nicotianamine biosynthesis.

Genes (10): chln, OsNAS1, AT1G09240, AT5G56080, OsNAS2, AT5G04950, OsNAS3, hvnas1, NtNAS1, AT1G56430

Pathway name: L-nicotianamine biosynthesis

Identifier: PWY-5957
Pathway class: Other Amino Acid Biosynthesis; Secondary Metabolite Biosynthesis
Expected taxonomic range: Viridiplantae
References: PMID 12782722, 10069850

Summary:
L-nicotianamine (NA) is ubiquitous throughout the plant kingdom acting as general chelator and is implicated in the maintenance of Fe homeostasis. Several studies have shown that L-nicotianamine is involved in long distance transport of metal ions and is directly associated with the regulation of metal transfer within cells [PMID 12782722]. L-nicotianamine is present in all plant organs but is never secreted out. Thus, NA has a physiological role in iron-trafficking internally [PMID 10069850]. Studies with transgenic Nicotiana tabacum plants have shown that L-nicotianamine affects flower morphogenesis at very low concentrations, normal flower development requires higher NA concentrations. L-nicotianamine and iron are required for normal flower development [PMID 12782722].
